Chloral Hydrate
Rattus norvegicus, Comparative Toxicogenomics Database, MeSH D002697

Chloral Hydrate results in decreased expression of mRNA:
- Gja1, Gjb2 (PMID 21243523)

Chloral Hydrate results in increased expression of protein:
- Gja1, Gjb2 (PMID 21243523)

Chloral Hydrate results in increased expression of mRNA:
- Il1b, Il6 (PMID 15207037)

Chloral Hydrate results in decreased expression of protein:
- Gja1 (PMID 21243523)

Chloral Hydrate affects the expression of mRNA:
- Hmox1 (PMID 22954530)

Interactions in context:
- [Chloral Hydrate results in decreased activity of ALDH2 protein] which results in increased susceptibility to Glyceraldehyde (PMID 21376711)
- [Chloral Hydrate results in decreased activity of ALDH2 protein] which results in increased susceptibility to glycolaldehyde (PMID 21376711)
- [Chloral Hydrate results in decreased activity of ALDH2 protein] which results in increased susceptibility to Glyoxal (PMID 21334317)
- [Chloral Hydrate results in decreased activity of ALDH2 protein] which results in increased susceptibility to Pyruvaldehyde (PMID 21334317)
- Chloral Hydrate inhibits the reaction [Phenobarbital results in increased expression of CYP2B1 mRNA] (PMID 7513451)
- Chloral Hydrate inhibits the reaction [Phenobarbital results in increased expression of CYP2B2 mRNA] (PMID 7513451)
- CYP2E1 protein results in increased chemical synthesis of Chloral Hydrate (PMID 1739413)
- [CYP2E1 protein results in increased metabolism of Trichloroethylene] which results in increased chemical synthesis of Chloral Hydrate (PMID 1739413)
- Chloral Hydrate inhibits the reaction [Cocaine results in increased expression of FOS protein] (PMID 15219685)
- Chloral Hydrate inhibits the reaction [GAST protein results in increased secretion of Histamine] (PMID 10864877)
- Ozone inhibits the reaction [Chloral Hydrate results in increased expression of IL1B mRNA] (PMID 15207037)

Effects on cell and tissue processes:
- Chloral Hydrate results in decreased regulation of blood pressure, in Cardiovascular System (PMID 16828118)
